TMEM92-AS1 (Homo sapiens): relations recorded in Comparative Toxicogenomics Database

TMEM92-AS1 is affected by S-(1,2-dichlorovinyl)-L-cysteine [PMID 35811015]; lipopolysaccharide [PMID 35811015]; propofol [PMID 35238236]; sodium arsenite [PMID 29301061].